A lipid-related gene of Rattus norvegicus (LIPID MAPS Proteome Database).

KEGG pathways: Galactose metabolism; Glycosaminoglycan biosynthesis - keratan sulfate; Glycosphingolipid biosynthesis - lacto and neolacto series; Glycosphingolipid biosynthesis, neolacto-series, LacCer => nLc4Cer; Metabolic pathways; N-Glycan biosynthesis; N-glycan biosynthesis, complex type; Other types of O-glycan biosynthesis
Reactome pathways: Asparagine N-linked glycosylation; Disease; Glycogen storage diseases; Glycosaminoglycan metabolism; Keratan sulfate biosynthesis; Keratan sulfate/keratin metabolism; MPS I - Hurler syndrome; MPS II - Hunter syndrome; MPS IIIA - Sanfilippo syndrome A; MPS IIIB - Sanfilippo syndrome B; MPS IIIC - Sanfilippo syndrome C; MPS IIID - Sanfilippo syndrome D; MPS IV - Morquio syndrome A; MPS IV - Morquio syndrome B; MPS IX - Natowicz syndrome; MPS VI - Maroteaux-Lamy syndrome; MPS VII - Sly syndrome; Metabolism; Metabolism of carbohydrates; Metabolism of proteins; Mucopolysaccharidoses; Myoclonic epilepsy of Lafora; N-Glycan antennae elongation; N-glycan antennae elongation in the medial/trans-Golgi; Post-translational protein modification; Transport to the Golgi and subsequent modification
GO function: transferase activity, transferring glycosyl groups (IEA)
GO process: carbohydrate metabolic process (IEA)
Domains: Beta-1,4-galactosyltransferase; Galactosyltransferase, C-terminal; Galactosyltransferase, N-terminal; Nucleotide-diphospho-sugar transferases

Name of this entry: B4galt2, UDP-Gal:betaGlcNAc beta 1,4- galactosyltransferase, polypeptide 2 (Rattus norvegicus).